Kcnj4
Organism: Mus musculus
Protein name: Inward rectifier potassium channel 4

Ligands in cell-cell communication lists:
1. Il16 (Pro-interleukin-16): listed by Baccin 2020, Cain 2020, CellTalkDB, LIANA mouse consensus, NicheNet v1, Skelly 2018; predicted; Interleukin; secreted ligand; curators' verdict: not expressed; PMID 10479680
2. Lin7c (Protein lin-7 homolog C): listed by Cain 2020, LIANA mouse consensus, Skelly 2018
3. Arachidonic acid: listed by MEBOCOST; metabolite channel
4. Putrescine: listed by MEBOCOST; metabolite channel
5. Spermidine: listed by MEBOCOST; metabolite channel
6. Spermine: listed by MEBOCOST; metabolite channel